(Gal)3 (GalNAc)1 (Glc)1 (Neu5Ac)2 (Cer)1
KEGG glycan G00101

Properties
* Mass: 1434.3 (Cer)
* Composition: (Gal)3 (GalNAc)1 (Glc)1 (Neu5Ac)2 (Cer)1

Pathways
* Glycosphingolipid biosynthesis - globo and isoglobo series (map00603)

Classification
* Lipids > SP  Sphingolipids > SP06 Acidic glycosphingolipids > SP0601 Gangliosides

Cross-references
* CCSD
* GlyTouCan: G70265CT
* LIPIDMAPS: LMSP0601AD00
* JCGGDB: JCGG-STR000326
